L-lysine biosynthesis via DAP pathway in Moorella thermoacetica (strain ATCC 39073 / JCM 9320)

Class: Amino-acid biosynthesis

Sub-pathway: (S)-tetrahydrodipicolinate from L-aspartate
Step 3 of 4: 4-hydroxy-tetrahydrodipicolinate synthase, gene dapA (Moth_1068), UniProt Q2RJK7, EC 4.3.3.7
  L-aspartate 4-semialdehyde + pyruvate = (2S,4S)-4-hydroxy-2,3,4,5-tetrahydrodipicolinate + H2O + H(+) [RHEA:34171]
  Location: Cytoplasm
  Evidence for the pathway: by sequence model
Step 4 of 4: 4-hydroxy-tetrahydrodipicolinate reductase, gene dapB (Moth_1063), UniProt Q2RJL2, EC 1.17.1.8
  (S)-2,3,4,5-tetrahydrodipicolinate + NAD(+) + H2O = (2S,4S)-4-hydroxy-2,3,4,5-tetrahydrodipicolinate + NADH + H(+) [RHEA:35323]
  (S)-2,3,4,5-tetrahydrodipicolinate + NADP(+) + H2O = (2S,4S)-4-hydroxy-2,3,4,5-tetrahydrodipicolinate + NADPH + H(+) [RHEA:35331]
  Location: Cytoplasm
  Function: Catalyzes the conversion of 4-hydroxy-tetrahydrodipicolinate (HTPA) to tetrahydrodipicolinate.
  Evidence for the pathway: by sequence model

Sub-pathway: LL-2,6-diaminopimelate from (S)-tetrahydrodipicolinate (aminotransferase route)
Step 1 of 1: LL-diaminopimelate aminotransferase, gene dapL (Moth_0889), UniProt Q2RK33, EC 2.6.1.83
  (2S,6S)-2,6-diaminopimelate + 2-oxoglutarate = (S)-2,3,4,5-tetrahydrodipicolinate + L-glutamate + H2O + H(+) [RHEA:23988] PMID:18310350
  Cofactors: pyridoxal 5'-phosphate
  Evidence for the pathway: experimental (PMID:18310350)

Sub-pathway: DL-2,6-diaminopimelate from LL-2,6-diaminopimelate
Step 1 of 1: Diaminopimelate epimerase, gene dapF (Moth_0888), UniProt Q2RK34, EC 5.1.1.7
  (2S,6S)-2,6-diaminopimelate = meso-2,6-diaminopimelate [RHEA:15393]
  Location: Cytoplasm
  Function: Catalyzes the stereoinversion of LL-2,6-diaminopimelate (L,L-DAP) to meso-diaminopimelate (meso-DAP), a precursor of L-lysine and an essential component of the bacterial peptidoglycan.
  Evidence for the pathway: by sequence model
